A compound

[Properties]
* Formula: C22H26O9
* Exact mass: 434.1577
* Mol weight: 434.4364

[Classification]
* Phytochemical compounds > Terpenoids > Sesquiterpenoids (C15) > Germacrenes

This compound is Eleganin.
KEGG compound C09401

[Cross-references]
* CAS: 57498-84-7
* PubChem: 11592
* ChEBI: 4770
* KNApSAcK: C00003253
* NIKKAJI: J13.882G
